Reaction: S-adenosyl-L-homocysteine + H(+) + tRNA containing 5-methylcytosine = S-adenosyl-L-methionine + tRNA cytosine
Mass and charge balanced.
Compounds:
- S-adenosyl-L-homocysteine (MNXM1102167; chebi:57856), C14H20N6O5S, charge 0, SMILES NC1=NC=NC2=C1N=CN2[C@@H]1O[C@H](CSCC[C@H]([NH3+])C(=O)[O-])[C@@H](O)[C@H]1O
- H(+) (MNXM1; mnx:PROTON), H, charge 1, SMILES [H+]
- tRNA containing 5-methylcytosine (MNXM9185; keggC:C04155), C20H32N3O20P3*2, charge 0, SMILES [*][C@@H]1O[C@H](COP(=O)(O)O[C@H]2[C@@H](O)[C@H](N3C=C(C)C(N)=NC3=O)O[C@@H]2COP(=O)(O)O[C@H]2[C@@H](O)[C@H]([*])O[C@@H]2COP(=O)(O)O)[C@@H](O)[C@H]1O
- S-adenosyl-L-methionine (MNXM1363767; chebi:59789), C15H23N6O5S, charge 1, SMILES C[S+](CC[C@H]([NH3+])C(=O)[O-])C[C@H]1O[C@@H](N2C=NC3=C2N=CN=C3N)[C@H](O)[C@@H]1O
- tRNA cytosine (MNXM9189; chebi:81009), C19H30N3O20P3*2, charge 0, SMILES [*][C@@H]1O[C@H](COP(=O)(O)O[C@H]2[C@@H](O)[C@H](N3C=CC(N)=NC3=O)O[C@@H]2COP(=O)(O)O[C@H]2[C@@H](O)[C@H]([*])O[C@@H]2COP(=O)(O)O)[C@@H](O)[C@H]1O

The same reaction in each source database:
- KEGG: S-Adenosyl-L-methionine + tRNA cytosine <=> S-Adenosyl-L-homocysteine + tRNA containing 5-methylcytosine
- ModelSEED: S-Adenosyl-L-methionine + tRNA cytosine = S-Adenosyl-homocysteine + H+ + tRNA containing 5-methylcytosine

Names: S-adenosyl-L-methionine:tRNA (cytosine-C5)-methyltransferase; R00595; S-adenosyl-L-methionine:tRNA cytosine 5-methyltransferase; multisite-specific tRNA:(cytosine-C(5))-methyltransferase; tRNA (cytosine(34)-C(5))-methyltransferase; tRNA (cytosine(38)-C(5))-methyltransferase
EC numbers: 2.1.1.202 (multisite-specific tRNA:(cytosine-C(5))-methyltransferase); 2.1.1.203 (tRNA (cytosine(34)-C(5))-methyltransferase); 2.1.1.204 (tRNA (cytosine(38)-C(5))-methyltransferase)
Source identifiers: KEGG R00595, ModelSEED rxn14141
MetaNetX MNXR106593
